Ap1g1-Ap2a2-Dcx complex
Mus musculus, CORUM

Functions: neuron migration
Purification: coimmunoprecipitation
Reference: PMID 11591131

Subunits (3):
- Ap1g1 (adaptor protein complex AP-1, gamma 1 subunit): AP-1 complex subunit gamma-1
- Ap2a2 (adaptor-related protein complex 2, alpha 2 subunit): AP-2 complex subunit alpha-2
- Dcx (doublecortin): Neuronal migration protein doublecortin
